Pathway figure: Schematic diagram of adiponectin-mediated thermogenic regulation in brown and “beige” adipocytes
Paper: Adiponectin is required for maintaining normal body temperature in a cold environment. Qiong Wei, et al. BMC Physiol. 2017;17:8. PMC5651620, Fig. 6
Automatic matches of the figure's words to Homo sapiens gene names (unchecked): PRKAA1, PRKAA2, AKT2, PRKAB2, PRKAG2, PRKAG3, PRKAB1, OPA1, ADIPOQ, PRKAG1, AKT1, AKT3, IRS1

Caption: A Schematic diagram of adiponectin-mediated thermogenic regulation in brown and “beige” adipocytes. Our data suggest that adiponectin may regulate thermogenesis in brown adipocytes via the following 4 independent and complementary cellular/molecular mechanisms: 1) Ablation of adiponectin decreases β3-AR expression, which directly inhibits UCP-1 gene expression and activity. 2) Ablation of adiponectin inhibits insulin signaling, which may reduce UCP-1 activity. 3) Ablation of adiponectin suppresses the signaling pathway of AMPK-SIRT1, which may in turn result in reduced mitochondrial biogenesis. 4) Ablation of adiponectin impairs mitochondrial dynamics in BAT, which may contribute to thermogenic dysfunction. Collectively, adiponectin ablation diminishes thermogenic activation by decreasing adrenergic activation, and impairing mitochondrial biosynthesis and/or dynamics, thus suppressing thermogenesis in brown and “beige” adipocytes
